sedoheptulose-bisphosphatase
Rhea reaction RHEA:17461

Enzyme classification: EC 3.1.3.37, sedoheptulose-bisphosphatase
Equation: D-sedoheptulose 1,7-bisphosphate + H2O = D-sedoheptulose 7-phosphate + phosphate
Left side:
- D-sedoheptulose 1,7-bisphosphate [sedoheptulose 1,7-bisphosphate(4−)]: CHEBI:58335; formula C7H12O13P2, charge -4; SMILES O=C(COP(=O)([O-])[O-])[C@@H](O)[C@H](O)[C@H](O)[C@H](O)COP(=O)([O-])[O-]
- H2O [water]: CHEBI:15377; formula H2O, charge 0; SMILES O
Right side:
- D-sedoheptulose 7-phosphate [sedoheptulose 7-phosphate(2−)]: CHEBI:57483; formula C7H13O10P, charge -2; SMILES O=C(CO)[C@@H](O)[C@H](O)[C@H](O)[C@H](O)COP(=O)([O-])[O-]
- phosphate [hydrogenphosphate]: CHEBI:43474; formula HO4P, charge -2; SMILES O=P([O-])([O-])O
Reaction SMILES (left to right): O=C(COP(=O)([O-])[O-])[C@@H](O)[C@H](O)[C@H](O)[C@H](O)COP(=O)([O-])[O-].[H]O[H]>>O=C(CO)[C@@H](O)[C@H](O)[C@H](O)[C@H](O)COP(=O)([O-])[O-].O=P([O-])([O-])O
Status: approved, chemically balanced.
Gene Ontology function: GO:0050278 sedoheptulose-bisphosphatase activity
Cross-references: MetaCyc SEDOHEPTULOSE-BISPHOSPHATASE-RXN; KEGG R01845

Enzymes curated in Swiss-Prot (36 proteins, 35 organisms):
- Saccharomyces cerevisiae (strain ATCC 204508 / S288c) (Baker's yeast): SHB17, Sedoheptulose 1,7-bisphosphatase (P36136; experimental; PMID:20427268, PMID:21663798)
- Acaryochloris marina (strain MBIC 11017): AM1_5758, D-fructose 1,6-bisphosphatase class 2/sedoheptulose 1,7-bisphosphatase 2 (B0BZF8); AM1_2283, D-fructose 1,6-bisphosphatase class 2/sedoheptulose 1,7-bisphosphatase 1 (B0C1Z3)
- Arabidopsis thaliana (Mouse-ear cress): At3g55800, Sedoheptulose-1,7-bisphosphatase, chloroplastic (P46283)
- Chlamydomonas reinhardtii (Chlamydomonas smithii): CSBP, Sedoheptulose-1,7-bisphosphatase, chloroplastic (P46284)
- Crocosphaera subtropica (strain ATCC 51142 / BH68) (Cyanothece sp. (strain ATCC 51142)): cce_3974, D-fructose 1,6-bisphosphatase class 2/sedoheptulose 1,7-bisphosphatase (B1WQ07)
- Gloeobacter violaceus (strain ATCC 29082 / PCC 7421): glr3342, D-fructose 1,6-bisphosphatase class 2/sedoheptulose 1,7-bisphosphatase (Q7NG31)
- Microcystis aeruginosa (strain NIES-843 / IAM M-2473): MAE_30020, D-fructose 1,6-bisphosphatase class 2/sedoheptulose 1,7-bisphosphatase (B0JKN5)
- Nostoc sp. (strain PCC 7120 / SAG 25.82 / UTEX 2576): alr1041, D-fructose 1,6-bisphosphatase class 2/sedoheptulose 1,7-bisphosphatase (Q8YY12)
- Parasynechococcus marenigrum (strain WH8102): SYNW1116, D-fructose 1,6-bisphosphatase class 2/sedoheptulose 1,7-bisphosphatase (Q7U770)
- Picosynechococcus sp. (strain ATCC 27264 / PCC 7002 / PR-6) (Agmenellum quadruplicatum): SYNPCC7002_A1301, D-fructose 1,6-bisphosphatase class 2/sedoheptulose 1,7-bisphosphatase (B1XLK5)
- Prochlorococcus marinus (strain AS9601): A9601_08291, D-fructose 1,6-bisphosphatase class 2/sedoheptulose 1,7-bisphosphatase (A2BQQ2)
- Prochlorococcus marinus (strain MIT 9215): P9215_08611, D-fructose 1,6-bisphosphatase class 2/sedoheptulose 1,7-bisphosphatase (A8G4E5)
- Prochlorococcus marinus (strain MIT 9301): P9301_08271, D-fructose 1,6-bisphosphatase class 2/sedoheptulose 1,7-bisphosphatase (A3PCH5)
- Prochlorococcus marinus (strain MIT 9303): P9303_16831, D-fructose 1,6-bisphosphatase class 2/sedoheptulose 1,7-bisphosphatase (A2CAB7)
- Prochlorococcus marinus (strain MIT 9312): PMT9312_0775, D-fructose 1,6-bisphosphatase class 2/sedoheptulose 1,7-bisphosphatase (Q31BB0)
- Prochlorococcus marinus (strain MIT 9313): PMT_0568, D-fructose 1,6-bisphosphatase class 2/sedoheptulose 1,7-bisphosphatase (Q7V808)
- Prochlorococcus marinus (strain MIT 9515): P9515_08161, D-fructose 1,6-bisphosphatase class 2/sedoheptulose 1,7-bisphosphatase (A2BW64)
- Prochlorococcus marinus (strain NATL1A): NATL1_08051, D-fructose 1,6-bisphosphatase class 2/sedoheptulose 1,7-bisphosphatase (A2C1K3)
- Prochlorococcus marinus (strain NATL2A): PMN2A_0173, D-fructose 1,6-bisphosphatase class 2/sedoheptulose 1,7-bisphosphatase (Q46LG3)
- Prochlorococcus marinus (strain SARG / CCMP1375 / SS120): Pro_0840, D-fructose 1,6-bisphosphatase class 2/sedoheptulose 1,7-bisphosphatase (Q7TVA4)
- Prochlorococcus marinus subsp. pastoris (strain CCMP1986 / NIES-2087 / MED4): PMM0767, D-fructose 1,6-bisphosphatase class 2/sedoheptulose 1,7-bisphosphatase (Q7V1T8)
- Spinacia oleracea (Spinach): Sedoheptulose-1,7-bisphosphatase, chloroplastic (O20252)
- Synechococcus elongatus (strain ATCC 33912 / PCC 7942 / FACHB-805) (Anacystis nidulans R2): Synpcc7942_0505, D-fructose 1,6-bisphosphatase class 2/sedoheptulose 1,7-bisphosphatase (Q31QY2)
- Synechococcus sp. (strain ATCC 27144 / PCC 6301 / SAUG 1402/1) (Anacystis nidulans): syc1015_d, D-fructose 1,6-bisphosphatase class 2/sedoheptulose 1,7-bisphosphatase (Q5N3B5)
- Synechococcus sp. (strain CC9311): sync_1685, D-fructose 1,6-bisphosphatase class 2/sedoheptulose 1,7-bisphosphatase (Q0I9I3)
- Synechococcus sp. (strain CC9605): Syncc9605_1253, D-fructose 1,6-bisphosphatase class 2/sedoheptulose 1,7-bisphosphatase (Q3AK74)
- Synechococcus sp. (strain CC9902): Syncc9902_1229, D-fructose 1,6-bisphosphatase class 2/sedoheptulose 1,7-bisphosphatase (Q3AXK3)
- Synechococcus sp. (strain JA-2-3B'a(2-13)) (Cyanobacteria bacterium Yellowstone B-Prime): CYB_2257, D-fructose 1,6-bisphosphatase class 2/sedoheptulose 1,7-bisphosphatase (Q2JJG9)
- Synechococcus sp. (strain JA-3-3Ab) (Cyanobacteria bacterium Yellowstone A-Prime): CYA_0542, D-fructose 1,6-bisphosphatase class 2/sedoheptulose 1,7-bisphosphatase (Q2JWU7)
- Synechococcus sp. (strain RCC307): SynRCC307_1255, D-fructose 1,6-bisphosphatase class 2/sedoheptulose 1,7-bisphosphatase (A5GTE9)
- Synechocystis sp. (strain ATCC 27184 / PCC 6803 / Kazusa): slr2094, D-fructose 1,6-bisphosphatase class 2/sedoheptulose 1,7-bisphosphatase (P73922)
- Thermosynechococcus vestitus (strain NIES-2133 / IAM M-273 / BP-1): tll1276, D-fructose 1,6-bisphosphatase class 2/sedoheptulose 1,7-bisphosphatase (Q8DJE9)
- Trichodesmium erythraeum (strain IMS101): Tery_0948, D-fructose 1,6-bisphosphatase class 2/sedoheptulose 1,7-bisphosphatase (Q117I5)
- Trichormus variabilis (strain ATCC 29413 / PCC 7937) (Anabaena variabilis): Ava_3697, D-fructose 1,6-bisphosphatase class 2/sedoheptulose 1,7-bisphosphatase (Q3M6T3)
- Triticum aestivum (Wheat): Sedoheptulose-1,7-bisphosphatase, chloroplastic (P46285)

Literature: PMID:21663798, PMID:20427268
